Phosphoribosylformylglycinamidine synthase subunit PurQ (gene PURQ, UniProt Q6FZJ0, HMDBP13476); also called FGAM synthase, Formylglycinamide ribonucleotide amidotransferase subunit I, Glutaminase PurQ, Phosphoribosylformylglycinamidine synthase subunit I, FGAR amidotransferase I, FGAR-AT I

Organism: Bartonella quintana str. Toulouse
EC: 6.3.5.3, 3.5.1.2
Specific function: Part of the phosphoribosylformylglycinamidine synthase complex involved in the purines biosynthetic pathway. Catalyzes the ATP-dependent conversion of formylglycinamide ribonucleotide (FGAR) and glutamine to yield formylglycinamidine ribonucleotide (FGAM) and glutamate. The FGAM synthase complex is composed of three subunits. PurQ produces an ammonia molecule by converting glutamine to glutamate. PurL transfers the ammonia molecule to FGAR to form FGAM in an ATP-dependent manner. PurS interacts with PurQ and PurL and is thought to assist in the transfer of the ammonia molecule from PurQ to PurL.

Associated metabolites
Acetamidine

Pathways
Alanine, aspartate and glutamate metabolism (map00250); Arginine biosynthesis (map00220); Biosynthesis of secondary metabolites (map01110); D-Amino acid metabolism (map00470); IMP biosynthesis via de novo pathway; Purine metabolism (map00230)

Gene Ontology
Biological process: 'de novo' IMP biosynthetic process; glutamine metabolic process
Cellular component: cytoplasm
Molecular function: glutaminase activity; ATP binding; phosphoribosylformylglycinamidine synthase activity

References
PMID 15210978